Target: IST1
Organism: Homo sapiens
Identifier: P53990
Protein name: IST1 homolog

Regulation collected from pathway and interaction resources:
ULK3 (Serine/threonine-protein kinase ULK3) inhibits IST1 [ELM, HINT, SIGNOR; PMID 25657007, 26011858]
AR (Androgen receptor) regulates transcription of IST1 [HTRIdb; PMID 20610535]
FOXP3 (Forkhead box protein P3) regulates transcription of IST1 [HTRIdb; PMID 20554955]
Binding partners, no direction known: APEH [HPRD, HuRI, InnateDB, IntAct, SPIKE; PMID 16189514, 25416956, 32814053]; ATXN1 [HPRD, HuRI, IntAct, Lit-BM-17, SPIKE; PMID 16713569, 32296183, 32814053, 17145710]; CAPN7 [HINT, IntAct; PMID 20849418, 37772788]; CHMP1A [HINT, HuRI; PMID 33961781]; CHMP1B [BioGRID, DIP, HINT, IntAct, Lit-BM-17; PMID 19477918, 19525971, 26634441, 32251413, 33961781]; IST1 [DIP, HINT; PMID 19525971, 32251413]; VPS4B [ELM, HINT; PMID 25657007, 26011858]

Intercellular roles and location: ecm, extracellular, intracellular